diisononyl phthalate (part 2 of 8)
Mus musculus, Comparative Toxicogenomics Database, MeSH C012125

- [diethyl phthalate co-treated with Dibutyl Phthalate co-treated with diisobutyl phthalate co-treated with Diethylhexyl Phthalate co-treated with butylbenzyl phthalate co-treated with diisononyl phthalate] results in decreased expression of CASP8 mRNA (PMID 39947446)
- [diethyl phthalate co-treated with Diethylhexyl Phthalate co-treated with Dibutyl Phthalate co-treated with diisononyl phthalate co-treated with diisobutyl phthalate co-treated with butylbenzyl phthalate] results in decreased expression of CASP8 mRNA (PMID 28013214)
- [bisphenol A co-treated with Diethylhexyl Phthalate co-treated with Dibutyl Phthalate co-treated with butylbenzyl phthalate co-treated with diethyl phthalate co-treated with di-n-octyl phthalate co-treated with diisodecyl phthalate co-treated with diisononyl phthalate] results in increased expression of CASP9 protein (PMID 35739755)
- [bisphenol A co-treated with Diethylhexyl Phthalate co-treated with diethyl phthalate co-treated with diisononyl phthalate co-treated with di-n-octyl phthalate co-treated with Dibutyl Phthalate co-treated with butylbenzyl phthalate co-treated with diisodecyl phthalate] results in decreased expression of CAT mRNA (PMID 37364641)
- [diethyl phthalate co-treated with Diethylhexyl Phthalate co-treated with Dibutyl Phthalate co-treated with diisononyl phthalate co-treated with diisobutyl phthalate co-treated with butylbenzyl phthalate] results in decreased expression of CAT mRNA (PMID 28013214)
- [diethyl phthalate co-treated with Diethylhexyl Phthalate co-treated with diisononyl phthalate co-treated with Dibutyl Phthalate co-treated with diisobutyl phthalate co-treated with butylbenzyl phthalate] affects the expression of CAT mRNA (PMID 39150890)
- [diethyl phthalate co-treated with Diethylhexyl Phthalate co-treated with diisononyl phthalate co-treated with Dibutyl Phthalate co-treated with diisobutyl phthalate co-treated with butylbenzyl phthalate] affects the expression of CBS mRNA (PMID 39150890)
- [diethyl phthalate co-treated with Diethylhexyl Phthalate co-treated with diisononyl phthalate co-treated with Dibutyl Phthalate co-treated with diisobutyl phthalate co-treated with butylbenzyl phthalate] affects the expression of CCDC3 mRNA (PMID 39150890)
- diisononyl phthalate inhibits the reaction [Antigens, Dermatophagoides results in increased expression of CCL11 protein] (PMID 20064775)
- [diethyl phthalate co-treated with Diethylhexyl Phthalate co-treated with diisononyl phthalate co-treated with Dibutyl Phthalate co-treated with diisobutyl phthalate co-treated with butylbenzyl phthalate] results in increased expression of CCL12 mRNA (PMID 40323316)
- [diethyl phthalate co-treated with Diethylhexyl Phthalate co-treated with diisononyl phthalate co-treated with Dibutyl Phthalate co-treated with diisobutyl phthalate co-treated with butylbenzyl phthalate] results in increased expression of CCL17 mRNA (PMID 40323316)
- [diethyl phthalate co-treated with Dibutyl Phthalate co-treated with diisobutyl phthalate co-treated with Diethylhexyl Phthalate co-treated with butylbenzyl phthalate co-treated with diisononyl phthalate] results in increased expression of CCL2 mRNA (PMID 37021957)
- [diethyl phthalate co-treated with Diethylhexyl Phthalate co-treated with diisononyl phthalate co-treated with Dibutyl Phthalate co-treated with diisobutyl phthalate co-treated with butylbenzyl phthalate] results in increased expression of CCL2 mRNA (PMID 40323316)
- [diisononyl phthalate co-treated with OVAL protein] results in decreased expression of CCL2 mRNA (PMID 23148021)
- [diethyl phthalate co-treated with Diethylhexyl Phthalate co-treated with diisononyl phthalate co-treated with Dibutyl Phthalate co-treated with diisobutyl phthalate co-treated with butylbenzyl phthalate] results in increased expression of CCL21A mRNA (PMID 40323316)
- diisononyl phthalate inhibits the reaction [Antigens, Dermatophagoides results in increased expression of CCL24 protein] (PMID 20064775)
- [diethyl phthalate co-treated with Dibutyl Phthalate co-treated with diisobutyl phthalate co-treated with Diethylhexyl Phthalate co-treated with butylbenzyl phthalate co-treated with diisononyl phthalate] results in increased expression of CCL5 mRNA (PMID 37021957)
- [diethyl phthalate co-treated with Diethylhexyl Phthalate co-treated with diisononyl phthalate co-treated with Dibutyl Phthalate co-treated with diisobutyl phthalate co-treated with butylbenzyl phthalate] results in increased expression of CCL7 mRNA (PMID 40323316)
- [diethyl phthalate co-treated with Diethylhexyl Phthalate co-treated with diisononyl phthalate co-treated with Dibutyl Phthalate co-treated with diisobutyl phthalate co-treated with butylbenzyl phthalate] results in increased expression of CCN1 mRNA (PMID 40323316)
- [diethyl phthalate co-treated with Diethylhexyl Phthalate co-treated with diisononyl phthalate co-treated with Dibutyl Phthalate co-treated with diisobutyl phthalate co-treated with butylbenzyl phthalate] affects the expression of CCN4 mRNA (PMID 39150890)
- [diethyl phthalate co-treated with Dibutyl Phthalate co-treated with diisobutyl phthalate co-treated with Diethylhexyl Phthalate co-treated with butylbenzyl phthalate co-treated with diisononyl phthalate] results in decreased expression of CCND2 mRNA (PMID 39947446)
- [diethyl phthalate co-treated with Diethylhexyl Phthalate co-treated with Dibutyl Phthalate co-treated with diisononyl phthalate co-treated with diisobutyl phthalate co-treated with butylbenzyl phthalate] results in decreased expression of CCND2 mRNA (PMID 28013214)
- [diethyl phthalate co-treated with Diethylhexyl Phthalate co-treated with diisononyl phthalate co-treated with Dibutyl Phthalate co-treated with diisobutyl phthalate co-treated with butylbenzyl phthalate] results in increased expression of CD36 mRNA (PMID 39150890)
- [diethyl phthalate co-treated with Diethylhexyl Phthalate co-treated with Dibutyl Phthalate co-treated with diisobutyl phthalate co-treated with diisononyl phthalate co-treated with butylbenzyl phthalate] results in decreased secretion of CD93 protein (PMID 38954831)
- [diethyl phthalate co-treated with Diethylhexyl Phthalate co-treated with diisononyl phthalate co-treated with Dibutyl Phthalate co-treated with diisobutyl phthalate co-treated with butylbenzyl phthalate] affects the expression of CD93 mRNA (PMID 39150890)
- [bisphenol A co-treated with Diethylhexyl Phthalate co-treated with diethyl phthalate co-treated with diisononyl phthalate co-treated with di-n-octyl phthalate co-treated with Dibutyl Phthalate co-treated with butylbenzyl phthalate co-treated with diisodecyl phthalate] results in decreased expression of CDH1 protein (PMID 37364641)
- [diethyl phthalate co-treated with Diethylhexyl Phthalate co-treated with diisononyl phthalate co-treated with Dibutyl Phthalate co-treated with diisobutyl phthalate co-treated with butylbenzyl phthalate] affects the expression of CDHR1 mRNA (PMID 39150890)
- [diethyl phthalate co-treated with Diethylhexyl Phthalate co-treated with diisononyl phthalate co-treated with Dibutyl Phthalate co-treated with diisobutyl phthalate co-treated with butylbenzyl phthalate] affects the expression of CDK5R1 mRNA (PMID 39150890)
- [diethyl phthalate co-treated with Dibutyl Phthalate co-treated with diisobutyl phthalate co-treated with Diethylhexyl Phthalate co-treated with butylbenzyl phthalate co-treated with diisononyl phthalate] results in decreased expression of CDKN1A mRNA (PMID 39947446)
- [diethyl phthalate co-treated with Diethylhexyl Phthalate co-treated with Dibutyl Phthalate co-treated with diisononyl phthalate co-treated with diisobutyl phthalate co-treated with butylbenzyl phthalate] inhibits the reaction [CGA protein results in increased expression of CDKN1A mRNA] (PMID 33316053)
- [diethyl phthalate co-treated with Dibutyl Phthalate co-treated with Diethylhexyl Phthalate co-treated with butylbenzyl phthalate co-treated with diisobutyl phthalate co-treated with diisononyl phthalate] results in decreased expression of CDKN1B mRNA (PMID 37839492)
- [diethyl phthalate co-treated with Diethylhexyl Phthalate co-treated with diisononyl phthalate co-treated with Dibutyl Phthalate co-treated with diisobutyl phthalate co-treated with butylbenzyl phthalate] affects the expression of CDKN1C mRNA (PMID 39150890)
- [diethyl phthalate co-treated with Diethylhexyl Phthalate co-treated with Dibutyl Phthalate co-treated with diisononyl phthalate co-treated with diisobutyl phthalate co-treated with butylbenzyl phthalate] results in increased expression of CDKN2A mRNA (PMID 28013214)
- [diethyl phthalate co-treated with Diethylhexyl Phthalate co-treated with diisononyl phthalate co-treated with Dibutyl Phthalate co-treated with diisobutyl phthalate co-treated with butylbenzyl phthalate] affects the expression of CDO1 mRNA (PMID 39150890)
- [diethyl phthalate co-treated with Dibutyl Phthalate co-treated with diisobutyl phthalate co-treated with Diethylhexyl Phthalate co-treated with butylbenzyl phthalate co-treated with diisononyl phthalate] results in increased expression of CEBPA mRNA (PMID 37021957)
- [diethyl phthalate co-treated with Diethylhexyl Phthalate co-treated with diisononyl phthalate co-treated with Dibutyl Phthalate co-treated with diisobutyl phthalate co-treated with butylbenzyl phthalate] affects the expression of CENPM mRNA (PMID 39150890)
- [diethyl phthalate co-treated with Diethylhexyl Phthalate co-treated with diisononyl phthalate co-treated with Dibutyl Phthalate co-treated with diisobutyl phthalate co-treated with butylbenzyl phthalate] affects the expression of CERK mRNA (PMID 39150890)
- [diethyl phthalate co-treated with Diethylhexyl Phthalate co-treated with diisononyl phthalate co-treated with Dibutyl Phthalate co-treated with diisobutyl phthalate co-treated with butylbenzyl phthalate] affects the expression of CFAP299 mRNA (PMID 39150890)
- [diethyl phthalate co-treated with Diethylhexyl Phthalate co-treated with Dibutyl Phthalate co-treated with diisononyl phthalate co-treated with diisobutyl phthalate co-treated with butylbenzyl phthalate] affects the reaction [CGA protein results in increased expression of EDN2 mRNA] (PMID 33316053)
- [diethyl phthalate co-treated with Diethylhexyl Phthalate co-treated with Dibutyl Phthalate co-treated with diisononyl phthalate co-treated with diisobutyl phthalate co-treated with butylbenzyl phthalate] affects the reaction [CGA protein results in increased expression of MMP9 mRNA] (PMID 33316053)
- [diethyl phthalate co-treated with Diethylhexyl Phthalate co-treated with Dibutyl Phthalate co-treated with diisononyl phthalate co-treated with diisobutyl phthalate co-treated with butylbenzyl phthalate] affects the reaction [CGA protein results in increased expression of PGR mRNA] (PMID 33316053)
- [diethyl phthalate co-treated with Diethylhexyl Phthalate co-treated with Dibutyl Phthalate co-treated with diisononyl phthalate co-treated with diisobutyl phthalate co-treated with butylbenzyl phthalate] affects the reaction [CGA protein results in increased expression of PLAT mRNA] (PMID 33316053)
- [diethyl phthalate co-treated with Diethylhexyl Phthalate co-treated with Dibutyl Phthalate co-treated with diisononyl phthalate co-treated with diisobutyl phthalate co-treated with butylbenzyl phthalate] inhibits the reaction [CGA protein results in increased expression of IL6 mRNA] (PMID 33316053)
- [diethyl phthalate co-treated with Diethylhexyl Phthalate co-treated with Dibutyl Phthalate co-treated with diisononyl phthalate co-treated with diisobutyl phthalate co-treated with butylbenzyl phthalate] inhibits the reaction [CGA protein results in increased expression of PTGS2 mRNA] (PMID 33316053)
- [diethyl phthalate co-treated with Diethylhexyl Phthalate co-treated with Dibutyl Phthalate co-treated with diisononyl phthalate co-treated with diisobutyl phthalate co-treated with butylbenzyl phthalate] inhibits the reaction [CGA protein results in increased expression of SERPINB2 mRNA] (PMID 33316053)
- [diethyl phthalate co-treated with Diethylhexyl Phthalate co-treated with Dibutyl Phthalate co-treated with diisononyl phthalate co-treated with diisobutyl phthalate co-treated with butylbenzyl phthalate] inhibits the reaction [CGA protein results in increased expression of SERPINE1 mRNA] (PMID 33316053)
- [diethyl phthalate co-treated with Diethylhexyl Phthalate co-treated with Dibutyl Phthalate co-treated with diisononyl phthalate co-treated with diisobutyl phthalate co-treated with butylbenzyl phthalate] inhibits the reaction [CGA protein results in increased expression of TIMP1 mRNA] (PMID 33316053)
- [diethyl phthalate co-treated with Diethylhexyl Phthalate co-treated with Dibutyl Phthalate co-treated with diisononyl phthalate co-treated with diisobutyl phthalate co-treated with butylbenzyl phthalate] inhibits the reaction [CGA protein results in increased expression of WNT4 mRNA] (PMID 33316053)
- [diethyl phthalate co-treated with Diethylhexyl Phthalate co-treated with Dibutyl Phthalate co-treated with diisononyl phthalate co-treated with diisobutyl phthalate co-treated with butylbenzyl phthalate] promotes the reaction [CGA protein results in increased expression of MMP14 mRNA] (PMID 33316053)
- [diethyl phthalate co-treated with Diethylhexyl Phthalate co-treated with Dibutyl Phthalate co-treated with diisononyl phthalate co-treated with diisobutyl phthalate co-treated with butylbenzyl phthalate] promotes the reaction [CGA protein results in increased expression of MMP16 mRNA] (PMID 33316053)
- [diethyl phthalate co-treated with Diethylhexyl Phthalate co-treated with Dibutyl Phthalate co-treated with diisononyl phthalate co-treated with diisobutyl phthalate co-treated with butylbenzyl phthalate] promotes the reaction [CGA protein results in increased expression of SLCO2A1 mRNA] (PMID 33316053)
- [diethyl phthalate co-treated with Diethylhexyl Phthalate co-treated with diisononyl phthalate co-treated with Dibutyl Phthalate co-treated with diisobutyl phthalate co-treated with butylbenzyl phthalate] affects the expression of CLIP3 mRNA (PMID 39150890)
- [diethyl phthalate co-treated with Diethylhexyl Phthalate co-treated with diisononyl phthalate co-treated with Dibutyl Phthalate co-treated with diisobutyl phthalate co-treated with butylbenzyl phthalate] affects the expression of CMAH mRNA (PMID 39150890)
- [diethyl phthalate co-treated with Diethylhexyl Phthalate co-treated with diisononyl phthalate co-treated with Dibutyl Phthalate co-treated with diisobutyl phthalate co-treated with butylbenzyl phthalate] affects the expression of CMBL mRNA (PMID 39150890)
- [diethyl phthalate co-treated with Diethylhexyl Phthalate co-treated with diisononyl phthalate co-treated with Dibutyl Phthalate co-treated with diisobutyl phthalate co-treated with butylbenzyl phthalate] affects the expression of CNTN2 mRNA (PMID 39150890)
- [diethyl phthalate co-treated with Diethylhexyl Phthalate co-treated with diisononyl phthalate co-treated with Dibutyl Phthalate co-treated with diisobutyl phthalate co-treated with butylbenzyl phthalate] affects the expression of CNTNAP2 mRNA (PMID 39150890)
- [diethyl phthalate co-treated with Diethylhexyl Phthalate co-treated with diisononyl phthalate co-treated with Dibutyl Phthalate co-treated with diisobutyl phthalate co-treated with butylbenzyl phthalate] affects the expression of COL10A1 mRNA (PMID 39150890)
- [diethyl phthalate co-treated with Diethylhexyl Phthalate co-treated with Dibutyl Phthalate co-treated with diisobutyl phthalate co-treated with diisononyl phthalate co-treated with butylbenzyl phthalate] results in decreased secretion of COL18A1 protein (PMID 38954831)
- [diethyl phthalate co-treated with Diethylhexyl Phthalate co-treated with diisononyl phthalate co-treated with Dibutyl Phthalate co-treated with diisobutyl phthalate co-treated with butylbenzyl phthalate] affects the expression of COL1A1 mRNA (PMID 39150890)
- [diethyl phthalate co-treated with Diethylhexyl Phthalate co-treated with diisononyl phthalate co-treated with Dibutyl Phthalate co-treated with diisobutyl phthalate co-treated with butylbenzyl phthalate] affects the expression of COL3A1 mRNA (PMID 39150890)
- [diethyl phthalate co-treated with Diethylhexyl Phthalate co-treated with diisononyl phthalate co-treated with Dibutyl Phthalate co-treated with diisobutyl phthalate co-treated with butylbenzyl phthalate] affects the expression of COL6A1 mRNA (PMID 39150890)
- [diethyl phthalate co-treated with Diethylhexyl Phthalate co-treated with diisononyl phthalate co-treated with Dibutyl Phthalate co-treated with diisobutyl phthalate co-treated with butylbenzyl phthalate] affects the expression of COL6A2 mRNA (PMID 39150890)
- [diethyl phthalate co-treated with Diethylhexyl Phthalate co-treated with diisononyl phthalate co-treated with Dibutyl Phthalate co-treated with diisobutyl phthalate co-treated with butylbenzyl phthalate] affects the expression of COL8A1 mRNA (PMID 39150890)
- [diethyl phthalate co-treated with Diethylhexyl Phthalate co-treated with diisononyl phthalate co-treated with Dibutyl Phthalate co-treated with diisobutyl phthalate co-treated with butylbenzyl phthalate] affects the expression of COMT mRNA (PMID 39150890)
- [diethyl phthalate co-treated with Diethylhexyl Phthalate co-treated with diisononyl phthalate co-treated with Dibutyl Phthalate co-treated with diisobutyl phthalate co-treated with butylbenzyl phthalate] affects the expression of CPNE8 mRNA (PMID 39150890)
- [bisphenol A co-treated with Diethylhexyl Phthalate co-treated with Dibutyl Phthalate co-treated with butylbenzyl phthalate co-treated with diethyl phthalate co-treated with di-n-octyl phthalate co-treated with diisodecyl phthalate co-treated with diisononyl phthalate] results in decreased expression of CPT1A mRNA (PMID 35739755)
- [bisphenol A co-treated with Diethylhexyl Phthalate co-treated with Dibutyl Phthalate co-treated with butylbenzyl phthalate co-treated with diethyl phthalate co-treated with di-n-octyl phthalate co-treated with diisodecyl phthalate co-treated with diisononyl phthalate] results in decreased expression of CPT1B mRNA (PMID 35739755)
- [bisphenol A co-treated with Diethylhexyl Phthalate co-treated with Dibutyl Phthalate co-treated with butylbenzyl phthalate co-treated with diethyl phthalate co-treated with di-n-octyl phthalate co-treated with diisodecyl phthalate co-treated with diisononyl phthalate] results in decreased expression of CPT2 mRNA (PMID 35739755)
- [diethyl phthalate co-treated with Diethylhexyl Phthalate co-treated with diisononyl phthalate co-treated with Dibutyl Phthalate co-treated with diisobutyl phthalate co-treated with butylbenzyl phthalate] affects the expression of CPZ mRNA (PMID 39150890)
- [diethyl phthalate co-treated with Diethylhexyl Phthalate co-treated with diisononyl phthalate co-treated with Dibutyl Phthalate co-treated with diisobutyl phthalate co-treated with butylbenzyl phthalate] affects the expression of CREG1 mRNA (PMID 39150890)
- [diethyl phthalate co-treated with Diethylhexyl Phthalate co-treated with Dibutyl Phthalate co-treated with diisobutyl phthalate co-treated with diisononyl phthalate co-treated with butylbenzyl phthalate] results in increased expression of CRP protein (PMID 38954831)
- [diisononyl phthalate co-treated with Diethylhexyl Phthalate] affects the methylation of CS gene (PMID 33391822)
- [diethyl phthalate co-treated with Diethylhexyl Phthalate co-treated with Dibutyl Phthalate co-treated with diisobutyl phthalate co-treated with diisononyl phthalate co-treated with butylbenzyl phthalate] affects the expression of and affects the secretion of CSF1 protein (PMID 38954831)
- [diethyl phthalate co-treated with Diethylhexyl Phthalate co-treated with diisononyl phthalate co-treated with Dibutyl Phthalate co-treated with diisobutyl phthalate co-treated with butylbenzyl phthalate] affects the expression of CSRNP1 mRNA (PMID 39150890)
- [diethyl phthalate co-treated with Diethylhexyl Phthalate co-treated with diisononyl phthalate co-treated with Dibutyl Phthalate co-treated with diisobutyl phthalate co-treated with butylbenzyl phthalate] results in increased phosphorylation of CTNNB1 protein (PMID 40323316)
- [bisphenol A co-treated with Diethylhexyl Phthalate co-treated with Dibutyl Phthalate co-treated with butylbenzyl phthalate co-treated with diethyl phthalate co-treated with di-n-octyl phthalate co-treated with diisodecyl phthalate co-treated with diisononyl phthalate] results in increased expression of CXCL1 mRNA (PMID 35739755)
- [diethyl phthalate co-treated with Diethylhexyl Phthalate co-treated with Dibutyl Phthalate co-treated with diisobutyl phthalate co-treated with diisononyl phthalate co-treated with butylbenzyl phthalate] affects the expression of and affects the secretion of CXCL12 protein (PMID 38954831)
- [diethyl phthalate co-treated with Diethylhexyl Phthalate co-treated with Dibutyl Phthalate co-treated with diisobutyl phthalate co-treated with diisononyl phthalate co-treated with butylbenzyl phthalate] affects the expression of and affects the secretion of CXCL13 protein (PMID 38954831)
- [diethyl phthalate co-treated with Diethylhexyl Phthalate co-treated with diisononyl phthalate co-treated with Dibutyl Phthalate co-treated with diisobutyl phthalate co-treated with butylbenzyl phthalate] affects the expression of CXCL5 mRNA (PMID 39150890)
- [diethyl phthalate co-treated with Diethylhexyl Phthalate co-treated with diisononyl phthalate co-treated with Dibutyl Phthalate co-treated with diisobutyl phthalate co-treated with butylbenzyl phthalate] affects the expression of CYB5A mRNA (PMID 39150890)
- [bisphenol A co-treated with Diethylhexyl Phthalate co-treated with Dibutyl Phthalate co-treated with butylbenzyl phthalate co-treated with diethyl phthalate co-treated with di-n-octyl phthalate co-treated with diisodecyl phthalate co-treated with diisononyl phthalate] results in increased expression of CYBA mRNA (PMID 35739755)
- [bisphenol A co-treated with Diethylhexyl Phthalate co-treated with Dibutyl Phthalate co-treated with butylbenzyl phthalate co-treated with diethyl phthalate co-treated with di-n-octyl phthalate co-treated with diisodecyl phthalate co-treated with diisononyl phthalate] results in increased expression of CYBB mRNA (PMID 35739755)
- [bisphenol A co-treated with Diethylhexyl Phthalate co-treated with Dibutyl Phthalate co-treated with butylbenzyl phthalate co-treated with diethyl phthalate co-treated with di-n-octyl phthalate co-treated with diisodecyl phthalate co-treated with diisononyl phthalate] results in increased expression of CYCS protein (PMID 35739755)
- [Diethylhexyl Phthalate co-treated with Dibutyl Phthalate co-treated with diethyl phthalate co-treated with diisobutyl phthalate co-treated with butylbenzyl phthalate co-treated with diisononyl phthalate] results in decreased expression of CYP11A1 mRNA (PMID 30802670)
- [Diethylhexyl Phthalate co-treated with diethyl phthalate co-treated with Dibutyl Phthalate co-treated with butylbenzyl phthalate co-treated with diisononyl phthalate co-treated with diisobutyl phthalate] results in decreased expression of CYP11A1 mRNA (PMID 34597818)
- [diethyl phthalate co-treated with Dibutyl Phthalate co-treated with diisobutyl phthalate co-treated with Diethylhexyl Phthalate co-treated with butylbenzyl phthalate co-treated with diisononyl phthalate] results in decreased expression of CYP11A1 mRNA (PMID 39947446)
- [diethyl phthalate co-treated with Diethylhexyl Phthalate co-treated with Dibutyl Phthalate co-treated with diisononyl phthalate co-treated with diisobutyl phthalate co-treated with butylbenzyl phthalate] results in decreased expression of CYP11A1 mRNA (PMID 28013214)
- [diethyl phthalate co-treated with Diethylhexyl Phthalate co-treated with diisononyl phthalate co-treated with Dibutyl Phthalate co-treated with diisobutyl phthalate co-treated with butylbenzyl phthalate] results in decreased expression of CYP11A1 mRNA (PMID 39150890)
- [Diethylhexyl Phthalate co-treated with Dibutyl Phthalate co-treated with diethyl phthalate co-treated with diisobutyl phthalate co-treated with butylbenzyl phthalate co-treated with diisononyl phthalate] results in decreased expression of CYP17A1 mRNA (PMID 30802670)
- [Diethylhexyl Phthalate co-treated with diethyl phthalate co-treated with Dibutyl Phthalate co-treated with butylbenzyl phthalate co-treated with diisononyl phthalate co-treated with diisobutyl phthalate] results in decreased expression of CYP19A1 mRNA (PMID 34597818)
- [diethyl phthalate co-treated with Diethylhexyl Phthalate co-treated with Dibutyl Phthalate co-treated with diisononyl phthalate co-treated with diisobutyl phthalate co-treated with butylbenzyl phthalate] results in decreased expression of CYP19A1 mRNA (PMID 28013214)
- [diethyl phthalate co-treated with Diethylhexyl Phthalate co-treated with diisononyl phthalate co-treated with Dibutyl Phthalate co-treated with diisobutyl phthalate co-treated with butylbenzyl phthalate] affects the expression of CYP26B1 mRNA (PMID 39150890)
- [diethyl phthalate co-treated with Diethylhexyl Phthalate co-treated with diisononyl phthalate co-treated with Dibutyl Phthalate co-treated with diisobutyl phthalate co-treated with butylbenzyl phthalate] affects the expression of CYP2F2 mRNA (PMID 39150890)
- [diethyl phthalate co-treated with Diethylhexyl Phthalate co-treated with diisononyl phthalate co-treated with Dibutyl Phthalate co-treated with diisobutyl phthalate co-treated with butylbenzyl phthalate] affects the expression of D16ERTD472E mRNA (PMID 39150890)
- [diethyl phthalate co-treated with Diethylhexyl Phthalate co-treated with diisononyl phthalate co-treated with Dibutyl Phthalate co-treated with diisobutyl phthalate co-treated with butylbenzyl phthalate] affects the expression of DANCR mRNA (PMID 39150890)
- [diethyl phthalate co-treated with Diethylhexyl Phthalate co-treated with diisononyl phthalate co-treated with Dibutyl Phthalate co-treated with diisobutyl phthalate co-treated with butylbenzyl phthalate] affects the expression of DCAF12L1 mRNA (PMID 39150890)
- [bisphenol A co-treated with Diethylhexyl Phthalate co-treated with diethyl phthalate co-treated with diisononyl phthalate co-treated with di-n-octyl phthalate co-treated with Dibutyl Phthalate co-treated with butylbenzyl phthalate co-treated with diisodecyl phthalate] results in increased expression of DDIT3 mRNA (PMID 37364641)
- [diethyl phthalate co-treated with Diethylhexyl Phthalate co-treated with diisononyl phthalate co-treated with Dibutyl Phthalate co-treated with diisobutyl phthalate co-treated with butylbenzyl phthalate] affects the expression of DDIT4L mRNA (PMID 39150890)
